conical_whisker.ode (SBML model, repository matthiaskoenig/sbmlutils)

XPP model
This model was converted from XPP ode format to SBML using sbmlutils-0.1.5a6.
# S.A. Hires, L. Pammer, K. Svoboda and D. Golomb # Tapered whiskers are required for active tactile sensation. # eLIFE 2:e01350, 2013. # # Quasi-static solution of the bending of an isolated whisker. # File for bifurcation calculation. # # For Fig. 2, stable solution, use: theta=-0.174533 rad. # Use "Bndryval -> Show" in XPPAUT. # # p xcen=15.1286239388569 ycen=4.28562676857186 # p xcen=14.8713760611431 ycen=4.71437323142814 p thetap=0.0 p dd=15.6604597633658 # CB: positive rpole, negative theta p rpole=0.25 # CF: negative rpole, positive theta ##p rpole=-0.25 p g0=0.0 g1=0.0 g2=0.02 g3=0.0 g4=0.0 # p EE=1.0,rbase=0.03,rtip=0.0015 p LL=20.0 # gg(vv)=((((g4*vv)+g3)*vv+g2)*vv+g1)*vv+g0 ggp(vv)=(((4.0*g4*vv)+3.0*g3)*vv+2.0*g2)*vv+g1 ggpp(vv)=((12.0*g4*vv)+6.0*g3)*vv+2.0*g2 sqgpxy(vv)=sqrt(1.0+(ggp(vv))^2.0) # rr=(1.0-(sobj*sighat/LL)*(1.0-(rtip/rbase)))*rbase IIarea=0.25*Pi*(rr^4.0) coefaux=FF/(EE*IIarea) # xxaux'=xlen yyaux'=xlen*(2.0*g2*xxaux) xlen'=0 xcen'=0 ycen'=0 # xu'=sobj/sqgpxy(xu) xx'= sobj*cos(theta) yy'= sobj*sin(theta) theta'=(sobj*ggpp(xu)/(sqgpxy(xu)^3))+sobj*coefaux*((xcen-xx-rpole*sin(thobj))*cos(thobj)+(ycen-yy+rpole*cos(thobj))*sin(thobj)) FF'=0 thobj'=0 sobj'=0.0 sighat'=1 # boundary xxaux boundary yyaux boundry xcen'-(xxaux'+rpole*2.0*g2*xxaux'*sqrt(1.0/(1+(4.0*g2*g2*xxaux'*xxaux')))) boundary ycen'-(yyaux'-rpole*sqrt(1.0/(1+(4.0*g2*g2*xxaux'*xxaux')))) boundary xxaux'*xxaux'+yyaux'*yyaux'-dd*dd # boundary xu boundary xx boundary yy boundary theta-thetap boundary theta'-thobj' boundary xx'-xcen+rpole*sin(thobj') boundary yy'-ycen-rpole*cos(thobj') boundary sighat # xxaux(0)=0.0 yyaux(0)=0.0 xlen(0)=15.0 xcen(0)=15.0 ycen(0)=4.5 # xu(0)=0.0 xx(0)=0.0 yy(0)=0.0 theta(0)=thetap sobj(0)=18.0 sighat(0)=0.0 FF(0)=0.0e-8 thobj(0)=0.54042 # aux kapud=sobj*ggpp(xu)/(sqgpxy(xu)^3) aux kapd=sobj*coefaux*((xcen-xx-rpole*sin(thobj))*cos(thobj)+(ycen-yy+rpole*cos(thobj))*sin(thobj)) # @ total=1 @ DT=0.001 @ MAXSTOR=800000 @ BACK=Black @ XP=xx @ YP=yy @ XLO=0.0, XHI=16.0, YLO=-1.0, YHI=5.0 @ NTST=50,NMAX=2000,NPR=50 @ DS=0.002,DSMIN=0.0001,DSMAX=0.05 @ PARMIN=-5.0,PARMAX=5.0,NORMMIN=0.0,NORMMAX=10000.0 @ AUTOVAR=ycen,AUTOXMIN=0.0,AUTOXMAX=5.0,AUTOYMIN=0.0,AUTOYMAX=4.0 done
This file has been produced by sbmlutils.
Copyright © 2017 Matthias Koenig
Redistribution and use of any part of this model, with or without modification, are permitted provided that the following conditions are met:
Redistributions of this SBML file must retain the above copyright notice, this list of conditions and the following disclaimer.
Redistributions in a different form must reproduce the above copyright notice, this list of conditions and the following disclaimer in the documentation and/or other materials provided with the distribution.


Rules and equations
- d(xxaux)/dt = xlen
- d(yyaux)/dt = xlen * 2 * g2 * xxaux
- d(xlen)/dt = 0
- d(xcen)/dt = 0
- d(ycen)/dt = 0
- d(xu)/dt = sobj / sqgpxy(xu)
- d(xx)/dt = sobj * cos(theta)
- d(yy)/dt = sobj * sin(theta)
- d(theta)/dt = sobj * ggpp(xu) / sqgpxy(xu)^3 + sobj * coefaux * ((xcen - xx - rpole * sin(thobj)) * cos(thobj) + (ycen - yy + rpole * cos(thobj)) * sin(thobj))
- d(FF)/dt = 0
- d(thobj)/dt = 0
- d(sobj)/dt = 0
- d(sighat)/dt = 1
- (variable not named in the file) = (((g4 * vv + g3) * vv + g2) * vv + g1) * vv + g0
- (variable not named in the file) = ((4 * g4 * vv + 3 * g3) * vv + 2 * g2) * vv + g1
- (variable not named in the file) = (12 * g4 * vv + 6 * g3) * vv + 2 * g2
- (variable not named in the file) = sqrt(1 + ggp(vv)^2)
- rr = (1 - sobj * sighat / LL * (1 - rtip / rbase)) * rbase
- IIarea = 0.25 * pi * rr^4
- coefaux = FF / (EE * IIarea)
- kapud = sobj * ggpp(xu) / sqgpxy(xu)^3
- kapd = sobj * coefaux * ((xcen - xx - rpole * sin(thobj)) * cos(thobj) + (ycen - yy + rpole * cos(thobj)) * sin(thobj))

Functions
- max(x, y) = {x if x > y; otherwise y}
- min(x, y) = {x if x < y; otherwise y}
- heav(x) = {0 if x < 0; 1 if x > 0}

Parameters
thetap = 0; dd = 15.6605; rpole = 0.25; g0 = 0; g1 = 0; g2 = 0.02; g3 = 0; g4 = 0; EE = 1; rbase = 0.03; rtip = 0.0015; LL = 20
xxaux = 0; yyaux = 0; xlen = 15; xcen = 15; ycen = 4.5; xu = 0; xx = 0; yy = 0; theta; sobj = 18; sighat = 0; FF = 0
thobj = 0.54042

Initial assignments
- theta = thetap